Kinetic measurements of one enzymatic reaction
Mycoplasma mycoides: deoxyadenosine kinase (EC 2.7.1.76), dGUOK (Q93IG4). Source: Novel deoxynucleoside-phosphorylating enzymes in mycoplasmas: evidence for efficient utilization of deoxynucleosides (PMID 11737647).
  - forward direction; cofactor Mg2+; rate law Michaelis-Menten; recombinant; pH 7.4, 37 °C; Vmax 2.575e-05 ± 9.5e-07 mol s^-1 g^-1, concentration(Mg2+) 0.001 M, kcat/Km(CTP) 2.8e+04 M^-1 s^-1, Km(CTP) 2.2e-05 ± 4e-06 M, concentration(Deoxyadenosine) 0.00025 M, kcat 0.62 s^-1, concentration(CTP) 2e-06 to 0.001 M
Mycoplasma mycoides: deoxyadenosine kinase (EC 2.7.1.76), dGUOK (Q93IG4). Source: Kinetic mechanism of deoxyadenosine kinase from Mycoplasma determined by surface plasmon resonance technology (PMID 16401080).
  - forward direction; cofactor Mg2+; rate law Michaelis-Menten; recombinant; pH 7.4, 22 °C; concentration(Mg2+) 0.002 M, concentration(Deoxyadenosine) 0.001 M, Km(CTP) 2.1e-05 ± 4e-06 M, concentration(CTP) 5e-06 to 0.002 M, concentration(unknown compound) 0.02 mg/ml
  - forward direction; cofactor Mg2+; rate law Michaelis-Menten; recombinant; pH 7.4, 22 °C; Km(Deoxyadenosine) 1.8e-05 ± 3e-06 M, concentration(Deoxyadenosine) 2e-06 to 0.0015 M, concentration(unknown compound) 0.02 mg/ml, concentration(CTP) 0.001 M, concentration(Mg2+) 0.002 M

Reaction: CTP + Deoxyadenosine <-> dAMP + CDP (SABIO-RK)